RHEA:74199: aspulvinone E + O2 = (2Z)-2-[(3,4-dioxocyclohexa-1,5-dien-1-yl)methylidene]-4-(4-hydroxyphenyl)-5-oxo-2,5-dihydrofuran-3-olate + H2O

Participants:
- aspulvinone E [aspulvinone E(1−)]: CHEBI:58240; formula C17H11O5, charge -1; SMILES O=C1O/C(=C\c2ccc(O)cc2)C([O-])=C1c1ccc(O)cc1
- O2 [dioxygen]: CHEBI:15379; formula O2, charge 0; SMILES O=O
- (2Z)-2-[(3,4-dioxocyclohexa-1,5-dien-1-yl)methylidene]-4-(4-hydroxyphenyl)-5-oxo-2,5-dihydrofuran-3-olate: CHEBI:193115; formula C17H9O6, charge -1; SMILES O=C1C=CC(/C=C2\OC(=O)C(c3ccc(O)cc3)=C2[O-])=CC1=O
- H2O [water]: CHEBI:15377; formula H2O, charge 0; SMILES O
Reaction SMILES (left to right): O=C1O/C(=C\C2=CC=C(O)C=C2)C([O-])=C1C1=CC=C(O)C=C1.O=O>>O=C1C=CC(/C=C2\OC(=O)C(C3=CC=C(O)C=C3)=C2[O-])=CC1=O.[H]O[H]
Status: approved, chemically balanced.

Enzymes curated in Swiss-Prot (2 proteins, 2 organisms):
- Aspergillus terreus: tyrP, Tyrosinase P (A0A336U966; physiological direction left-to-right; experimental; PMID:27133313)
- Aspergillus terreus (strain NIH 2624 / FGSC A1156): tyrP, Tyrosinase P (Q0CRX0; physiological direction left-to-right; experimental; PMID:27133313)

Literature: PMID:27133313
